Biotransformation rule bt0037: 1-Hydroxylamino, 2-unsubstituted benzenoid -> 1-Amino-2-hydroxybenzenoid (EAWAG-BBD)

1-Hydroxylamino, 4-unsubstituted benzenoid -> 4-Aminophenol derivative
Aerobic Likelihood: Neutral
EAWAG-BBD Reaction(s):
- 3-Hydroxyaminophenol (ONc1cccc(O)c1) => 4-Aminocatechol (Nc1ccc(O)c(O)c1); catalysed by 3-hydroxylaminophenol mutase (EC 5.4.4.3); reference: Zhao JS, Singh A, Huang XD, Ward OP. Appl Environ Microbiol (2000) 66(6): 2336-42.
- 3-Hydroxyaminophenol (ONc1cccc(O)c1) => Aminohydroquinone (Nc1cc(O)ccc1O); catalysed by 3-hydroxylaminophenol mutase (EC 5.4.4.3); reference: Schenzle A, Lenke H, Spain JC, Knackmuss HJ. J Bacteriol (1999) 181(5): 1444-50.
- Hydroxylaminobenzene (ONc1ccccc1) => 2-Aminophenol (Nc1ccccc1O); catalysed by hydroxylaminobenzene mutase (EC 5.4.4.1); reference: Nishino SF, Spain JC. Appl Environ Microbiol (1993) 59(8): 2520-5.
- o-Hydroxylaminobenzoate (ONc1ccccc1C([O-])=O) => 3-Hydroxyanthranilate (Nc1c(O)cccc1C([O-])=O); catalysed by o-hydroxylaminobenzoate mutase (EC 5.4.4.-); reference: Pandey G, Paul D, Jain RK. FEMS Microbiol Lett (2003) 229(2): 231-6.
Enzymes whose known reactions match this rule in silico (enviLink): o-hydroxylaminobenzoate mutase (EC 5.4.4.-); hydroxylaminobenzene mutase (EC 5.4.4.1); 3-(hydroxyamino)phenol mutase (EC 5.4.4.3);  (EC 5.4.99.-).